MNXR147593: trans-cinnamate 4-monooxygenase

Reaction: (E)-4-coumarate (MNXM1370019) + an oxidized flavin (MNXM729100) + H2O (WATER) = (E)-cinnamate (MNXM1371727) + a reduced flavin (MNXM728238) + O2 (MNXM735438)
Not balanced or not checked.
Compounds:
- (E)-4-coumarate (MNXM1370019; chebi:12876), C9H7O3, charge -1, SMILES O=C([O-])/C=C/C1=CC=C(O)C=C1
- an oxidized flavin (MNXM729100; chebi:60531), C12H8N4O2*, charge -1, SMILES [*]N1C2=CC(C)=C(C)C=C2N=C2C(=O)[N-]C(=O)N=C21
- H2O (WATER; mnx:WATER), H2O, charge 0, SMILES [H]O[H]
- (E)-cinnamate (MNXM1371727; chebi:15669), C9H7O2, charge -1, SMILES O=C([O-])/C=C/C1=CC=CC=C1
- a reduced flavin (MNXM728238; chebi:62787), C12H11N4O2*, charge 0, SMILES [*]N1C2=CC(C)=C(C)C=C2NC2=C1NC(=O)NC2=O
- O2 (MNXM735438; chebi:15379), O2, charge 0, SMILES O=O
EC numbers: 1.14.14.91 (trans-cinnamate 4-monooxygenase)

The same reaction in each source database:
- MetaCyc TRANS-CINNAMATE-4-MONOOXYGENASE-RXN: trans-cinnamate + dioxygen + a reduced [NADPH-hemoprotein reductase] => 4-coumarate + H2O + an oxidized [NADPH-hemoprotein reductase]
